# Porfimer sodium (JAN/USAN/INN)
KEGG drug D03327
Also called: Photofrin II; Photofrin (TN)

Efficacy
  Antineoplastic, Photosensitizer

Diseases
  Esophageal cancer
  Barrett's esophagus

Interactions
  Drug interaction

Classification
  Anatomical Therapeutic Chemical (ATC) classification > L ANTINEOPLASTIC AND IMMUNOMODULATING AGENTS > L01 ANTINEOPLASTIC AGENTS > L01X OTHER ANTINEOPLASTIC AGENTS > L01XD Sensitizers used in photodynamic/radiation therapy > L01XD01 Porfimer sodium

Comment
  ATC code: L01XD01
  Product: D03327<US>

Cross-references
  CAS: 87806-31-3
  PubChem: 17397477
  J-GLOBAL: J2.041.417K
